Pathway figure: Glycosylation pathways and their functions in the brain
Paper: The emerging landscape of brain glycosylation: from molecular complexity to therapeutic potential. Youngsuk Seo, et al. Exp Mol Med. 2025 Oct;57(10). PMC12586631, F1
Text mining of the figure suggests these Homo sapiens genes: OGT, ALG9, ALG12, ALG11, ALG13, ALG2, ALG3, ALG6, ALG10, MOGS, GANAB, UGT8, UGCG, ST3GAL5, B4GALT5, ST8SIA1, ST8SIA3, B3GALT4, ST3, ST3GAL2, ST6GALNAC5, C1GALT1, B3GNT6, MAN1A1, MGAT1, B4GALT1, MGAT2, MGAT3, GCNT4, ST3GAL1, ST6GALNAC1, TREM2, MAG

Caption: a Glyco-moieties on both proteins and lipids are generated through the enzymatic actions of various glycosyltransferases and glycosidases, with the corresponding enzyme genes indicated for each pathway. As illustrated in the green box, protein-bound glycosylation—including N-glycosylation, mucin-type O-GalNAcylation (extending from the nucleus to the Golgi, indicated by a dashed line) and O-GlcNAcylation (in the nucleus)—are synthesized through stepwise enzymatic modifications. Concurrently, gangliosides—the major form of lipid-bound glycosylation—are synthesized from ceramide and further diversified into distinct series by glycosyltransferases, primarily sialyltransferases (depicted in the light-yellow box). The most abundant brain gangliosides (GM1, GD1a, GD1b and GT1b) are highlighted in the dark-yellow box. b Glycosylation regulates the function of brain cells and molecules essential for neural communication and homeostasis. Neuronal glycoproteins such as polysialylated (PSA)-NCAM and glutamate receptors modulate synaptic development and plasticity. TREM2 glycosylation enhances microglial signaling, while O-glycosylation of α-DG maintains interactions among neurons, glia and the ECM. N-linked and O-linked oligosaccharides (NLOs and OLOs) indicate N- and O-glycans. In parallel, gangliosides contribute to synaptic plasticity (GM1), myelin stability (GD1a and GT1b) and neurogenesis (GD3). PCMA, plasma membrane Ca2+ ATPase; NCX, Na+/Ca2+ exchanger. Created in BioRender. Park, J. (2025) https://BioRender.com/ol8zb5e
